EC 1.13.11.58: linoleate 9S-lipoxygenase (BRENDA) (part 3 of 3)

pI:
- 5.2-5.3 (isoelectric focusing); Hordeum vulgare [Doderer 1992]
- 5.52 (sequence calculation); Nicotiana benthamiana [Huang 2011]
- 5.61 (calculated from sequence); Prunus dulcis [Mita 2001]
- 5.94 (gene AgLOX1 sequence calculation); Cynanchum gracillimum [Li 2012]
- 6.66 (calculated from sequence); Zea mays [Park 2010]

Crystal structure:
- docking of inhibitor 7-farnesyloxy-3-acetylcoumarin exhibits pi-pi-interaction between Phe576 and the aromatic ring of coumarin, the carbonyl group in the pyranone ring and acetyl group are able to make a hydrogen bond with the side chain of His513 and Ser510 residues; Glycine max [Zerangnasrabad 2021]

Cloning:
- expressed in Escherichia coli BL21(DE3) pLysS Rosetta cells; Mangifera indica [Deshpande 2017]
- expressed in Escherichia coli ER2566 cells; Myxococcus xanthus [An 2019]
- expressed in in Zea mays B73 protoplasts and Arabidopsis thaliana roots; Zea mays [Tolley 2018]
- expressed in Nicotiana tabacum leaves; Diospyros kaki [Meng 2017]
- expressing full-length CaLOX1 in Escherichia coli as a fusion protein with an N-terminal His tag. Overexpression of CaLOX1 in Arabidopsis (Arabidopsis thaliana) conferres enhanced resistance to Pseudomonas syringae pv tomato, Hyaloperonospora arabidopsidis, and Alternaria brassicicola; Capsicum annuum [Hwang 2010]
- expression in Escherichia coli; Solanum tuberosum, Oryza sativa [Royo 1996, Mizuno 2003]
- expression in insect cells; Arabidopsis thaliana [Bannenberg 2008]
- gene AgLOX1, cloned from chitosan-induced seedling, DNA and amino acid sequence determination and analysis, expression of His-tagged enzyme in Escherichia coli; Cynanchum gracillimum [Li 2012]
- gene lox1, DNA and amino acid sequence determination and analysis, quantitative real-time PCR expression analysis, recombinant expression of EGFP-tagged enzyme in Nicotiana tabacum under control of the the CaMV35S promoter; Oryza sativa Japonica Group [Zhou 2014]
- gene lox1, DNA and amino acid sequence determination and analysis, realtime PCR expression analysis, the gene shows a cultivar/tissue specific expression; Oryza sativa Japonica Group [Roychowdhury 2016]
- gene LOX1.1, DNA and amino acid sequence determination and analysis, realtime PCR expression analysis, the gene shows a cultivar/tissue specific expression; Oryza sativa [Roychowdhury 2016]
- gene LOX1.3, DNA and amino acid sequence determination and analysis, sequence comparisons, phylogenetic analysis; Solanum tuberosum [Rameshwari 2015]
- gene LOX1c, RT-PCR and real-time quantitative PCR expression analysis, 22 putative LOX genes in apple, gene expression analysis throughout ripening reveals that only six LOXs are expressed in a ripening-dependent manner, overview. DNA and amino acid sequence determination and analysis, recombinant expression of N-terminally His-tagged or untagged LOX genes endoing for isozymes LOX1:Md:1a, L, X1:Md:1c, LOX2:Md:2a, and LOX2:Md:2b, containing an enterokinase cleavage recognition site in the first case, in Saccharomyces cerevisiae strain INVSc1; Malus domestica [Schiller 2015]
- gene Nb-9-LOX, DNA and amino acid sequence determination and analysis, overexpression in Saccharomyces cerevisiae, quantitative realtime PCR exxpression analysis; Nicotiana benthamiana [Huang 2011]
- heterologously expressed in Escherichia coli; Arabidopsis thaliana, Solanum lycopersicum [Boeglin 2008]
- overexpression in Escherichia coli; Arabidopsis thaliana, Solanum tuberosum [Andreou 2008]

Purification:
- His-Trap affinity chromatography; Myxococcus xanthus [An 2019]
- Ni-NTA column chromatography; Mangifera indica [Deshpande 2017]
- partially purified by nickel affinity chromatography using a N-terminal (His)6-tag; Arabidopsis thaliana, Solanum lycopersicum [Boeglin 2008]
- recombinant His-tagged enzymes from Saccharomyces cerevisiae strain INVSc1 by nickel affinity chromatographyand ultrafiltration; Malus domestica [Schiller 2015]
- recombinnat enzyme partially from Escherichia coli by nickel affinity chromatography; Cynanchum gracillimum [Li 2012]

Application:
- synthesis (the enzyme could be useful for in vitro synthesis of 9,10-ketol-octadecadienoic acid which is expected to be an ornamentally useful flower inducer when applied exogenously); Oryza sativa [Mizuno 2003]
- synthesis (the yeast expressed Nb-9-LOX can be used to produce C9-aldehydes on a large scale in combination with a HPL gene with 9-hydroperoxide lyase function, or to effectively produce 9-hydroxy-10(E),12(Z)-octadecadienoic acid in a biocatalytic process in combination with cysteine as a mild reducing agent); Nicotiana benthamiana [Huang 2011]

Names used:
- 15-LOX; Glycine max [Saeed 2017, ElBordiny 2018]
- 9-lipoxygenase; Zea mays, Prunus dulcis, Solanum tuberosum, Gossypium hirsutum, Capsicum annuum, Citrus sinensis, Cynanchum gracillimum, Ipomoea nil, Beta vulgaris, Arabidopsis thaliana, Oryza sativa Japonica Group, Solanum lycopersicum, Diospyros kaki, Mangifera indica [Chechetkin 2009, Mita 2001, Royo 1996, Gao 2007, Gao 2008, Marmey 2007, Hwang 2010, Ben-Hayyim 2001, Park 2010, Li 2012, Nam 2012, Hamberg 2011, Vicente 2012, Zhou 2014, Upadhyay 2019, Meng 2017, Battilani 2018, Deshpande 2017, Woldemariam 2018]
- 9-LO; Zea mays [Chechetkin 2009]
- 9-LOX; Musa acuminata, Prunus dulcis, Arabidopsis thaliana, Solanum lycopersicum, Zea mays, Oryza sativa, Gossypium hirsutum, Capsicum annuum, Citrus sinensis, Nicotiana benthamiana, Cynanchum gracillimum, Oryza sativa Japonica Group, Raphanus sativus [Kuo 2006, Mita 2001, Boeglin 2008, Gao 2007, Mizuno 2003, Marmey 2007, Hwang 2010, Ben-Hayyim 2001, Huang 2011, Li 2012, Vicente 2012, Roychowdhury 2016, Upadhyay 2019, Wang 2019, Tolley 2018]
- 9LOX; Mangifera indica [Deshpande 2017]
- 9S-lipoxygenase; Arabidopsis thaliana [Bannenberg 2008]
- arachidonate 9S-LOX; Sphingopyxis macrogoltabida [Kim 2022]
- AtLOX-1; Arabidopsis thaliana [Bannenberg 2008]
- AtLOX-5; Arabidopsis thaliana [Bannenberg 2008]
- AtLOX1; Arabidopsis thaliana [Boeglin 2008, Andreou 2008, Vellosillo 2007]
- AtLOX5; Arabidopsis thaliana [Vellosillo 2007]
- CaLOX1; Capsicum annuum [Hwang 2010]
- eLOX3; Homo sapiens [Zheng 2010]
- epidermal lipoxygenase-3; Homo sapiens [Zheng 2010]
- GhLOX1; Gossypium hirsutum [Marmey 2007]
- L-2; Oryza sativa [Roychowdhury 2016]
- linoleate 9-lipoxygenase; Arabidopsis thaliana, Solanum tuberosum, Beta vulgaris [Andreou 2008, Hamberg 2011]
- linoleate 9S-lipoxygenase; Solanum lycopersicum, Myxococcus xanthus [Boeglin 2008, An 2019]
- linoleate 9S-lipoxygenase 1 (UniProt); Oryza sativa Japonica Group [Roychowdhury 2016]
- linoleate 9S-lipoxygenase 2 (UniProt); Oryza sativa [Roychowdhury 2016]
- linoleate 9S-lipoxygenase 3; Solanum tuberosum [Rameshwari 2015]
- linoleate oxygen oxidoreductase; Malus domestica [Schiller 2015]
- lipoxygenase; Malus domestica [Schiller 2015]
- LOX; Ipomoea nil, Malus domestica [Nam 2012, Schiller 2015]
- LOX1; Hordeum vulgare, Oryza sativa Japonica Group [Garbe 2006, Zhou 2014]
- LOX1 (isoform); Solanum lycopersicum, Raphanus sativus [Upadhyay 2019, Wang 2019]
- LOX1.1; Oryza sativa [Roychowdhury 2016]
- LOX1.3; Solanum tuberosum, Glycine max [Rameshwari 2015, Saeed 2017, Zerangnasrabad 2021, ElBordiny 2018]
- LOX12; Zea mays [Woldemariam 2018]
- LOX12 (isoform); Zea mays [Tolley 2018]
- LOX13 (isoform); Solanum lycopersicum [Upadhyay 2019]
- LOX14 (isoform); Solanum lycopersicum [Upadhyay 2019]
- LOX1:Md:1c; Malus domestica [Schiller 2015]
- LOX1c; Malus domestica [Schiller 2015]
- LOX2 (isoform); Solanum lycopersicum, Raphanus sativus, Zea mays [Upadhyay 2019, Wang 2019, Tolley 2018]
- LOX3; Diospyros kaki, Zea mays [Meng 2017, Battilani 2018]
- LOX4; Zea mays [Woldemariam 2018]
- LOX4 (isoform); Zea mays [Tolley 2018]
- LOX5 (isoform); Solanum lycopersicum, Raphanus sativus [Upadhyay 2019, Wang 2019]
- LOX6 (isoform); Solanum lycopersicum, Zea mays [Upadhyay 2019, Tolley 2018]
- LOX7 (isoform); Solanum lycopersicum [Upadhyay 2019]
- LOX8 (isoform); Solanum lycopersicum [Upadhyay 2019]
- LOX9 (isoform); Solanum lycopersicum [Upadhyay 2019]
- LoxA; Solanum lycopersicum [Boeglin 2008]
- Nb-9-LOX; Nicotiana benthamiana [Huang 2011]
- Osr9-LOX1; Oryza sativa Japonica Group [Zhou 2014]
- plant LOX-1; Solanum tuberosum [Rameshwari 2015]
- POTLX-1; Solanum tuberosum [Rameshwari 2015]
- r9-LOX1; Oryza sativa, Oryza sativa Japonica Group [Mizuno 2003, Roychowdhury 2016]
- seed linoleate 9S-lipoxygenase-3; Glycine max [Zerangnasrabad 2021]
- StLOX1; Solanum tuberosum [Royo 1996, Andreou 2008]
- tuberization protein; Solanum tuberosum [Rameshwari 2015]
- type-1 9-LOX; Malus domestica [Schiller 2015]
- ZmLOX3; Zea mays [Gao 2007, Gao 2008]
- ZmLOX5; Zea mays [Park 2010]

References:
[Doderer 1992] Doderer, A.; Kokkelink, I.; van der Veen, S.; Valk, B.E.; Schram, A.W.; Douma, A.C. Purification and characterization of two lipoxygenase isoenzymes from germinating barley (1992), Biochim. Biophys. Acta, 1120, 97-104.
[Kuo 2006] Kuo, J.M.; Hwang, A.; Yeh, D.B.; Pan, M.H.; Tsai, M.L.; Pan, B.S. Lipoxygenase from banana leaf: purification and characterization of an enzyme that catalyzes linoleic acid oxygenation at the 9-position (2006), J. Agric. Food Chem., 54, 3151-3156.
[Garbe 2006] Garbe, L.A.; Barbosa de Almeida, R.; Nagel, R.; Wackerbauer, K.; Tressl, R. Dual positional and stereospecificity of lipoxygenase isoenzymes from germinating barley (green malt): biotransformation of free and esterified linoleic acid (2006), J. Agric. Food Chem., 54, 946-955.
[Chechetkin 2009] Chechetkin, I.R.; Osipova, E.V.; Tarasova, N.B.; Mukhitova, F.K.; Hamberg, M.; Gogolev, Y.V.; Grechkin, A.N. Specificity of oxidation of linoleic acid homologs by plant lipoxygenases (2009), Biochemistry, 74, 855-861.
[Mita 2001] Mita, G.; Gallo, A.; Greco, V.; Zasiura, C.; Casey, R.; Zacheo, G.; Santino, A. Molecular cloning and biochemical characterization of a lipoxygenase in almond (Prunus dulcis) seed (2001), Eur. J. Biochem., 268, 1500-1507.
[Royo 1996] Royo, J.; Vancanneyt, G.; Perez, A.G.; Sanz, C.; Störmann, K.; Rosahl, S.; Sanchez-Serrano, J.J. Characterization of three potato lipoxygenases with distinct enzymatic activities and different organ-specific and wound-regulated expression patterns (1996), J. Biol. Chem., 271, 21012-21009.
[Boeglin 2008] Boeglin, W.E.; Itoh, A.; Zheng, Y.; Coffa, G.; Howe, G.A.; Brash, A.R. Investigation of substrate binding and product stereochemistry issues in two linoleate 9-lipoxygenases (2008), Lipids, 43, 979-987.
[Andreou 2008] Andreou, A.Z.; Hornung, E.; Kunze, S.; Rosahl, S.; Feussner, I. On the substrate binding of linoleate 9-lipoxygenases (2008), Lipids, 44, 207-215.
[Bannenberg 2008] Bannenberg, G.; Martínez, M.; Hamberg, M.; Castresana, C. Diversity of the enzymatic activity in the lipoxygenase gene family of Arabidopsis thaliana (2008), Lipids, 44, 85-95.
[Gao 2007] Gao, X.; Shim, W.B.; G๖bel, C.; Kunze, S.; Feussner, I.; Meeley, R.; Balint-Kurti, P.; Kolomiets, M. Disruption of a maize 9-lipoxygenase results in increased resistance to fungal pathogens and reduced levels of contamination with mycotoxin fumonisin (2007), Mol. Plant Microbe Interact., 20, 922-933.
[Gao 2008] Gao, X.; Starr, J.; G๖bel, C.; Engelberth, J.; Feussner, I.; Tumlinson, J.; Kolomiets, M. Maize 9-lipoxygenase ZmLOX3 controls development, root-specific expression of defense genes, and resistance to root-knot nematodes (2008), Mol. Plant Microbe Interact., 21, 98-109.
[Mizuno 2003] Mizuno, K.; Iida, T.; Takano, A.; Yokoyama, M.; Fujimura, T. A new 9-lipoxygenase cDNA from developing rice seeds (2003), Plant Cell Physiol., 44, 1168-1175.
[Vellosillo 2007] Vellosillo, T.; Martínez, M.; Lopez, M.A.; Vicente, J.; Cascon, T.; Dolan, L.; Hamberg, M.; Castresana, C. Oxylipins produced by the 9-lipoxygenase pathway in Arabidopsis regulate lateral root development and defense responses through a specific signaling cascade (2007), Plant Cell, 19, 831-846.
[Marmey 2007] Marmey, P.; Jalloul, A.; Alhamdia, M.; Assigbetse, K.; Cacas, J.L.; Voloudakis, A.E.; Champion, A.; Clerivet, A.; Montillet, J.L.; Nicole, M. The gene is associated with the hypersensitive reaction of cotton Gossypium hirsutum to Xanthomonas campestris pv malvacearum (2007), Plant Physiol. Biochem., 45, 596-606.
[Hwang 2010] Hwang, I.S.; Hwang, B.K. The pepper 9-lipoxygenase gene CaLOX1 functions in defense and cell death responses to microbial pathogens (2010), Plant Physiol., 152, 948-967.
[Ben-Hayyim 2001] Ben-Hayyim, G.; Gueta-Dahan, Y.; Avsian-Kretchmer, O.; Weichert, H.; Feussner, I. Preferential induction of a 9-lipoxygenase by salt in salt-tolerant cells of Citrus sinensis L. Osbeck (2001), Planta, 212, 367-375.
[Park 2010] Park, Y.S.; Kunze, S.; Ni, X.; Feussner, I.; Kolomiets, M.V. Comparative molecular and biochemical characterization of segmentally duplicated 9-lipoxygenase genes ZmLOX4 and ZmLOX5 of maize (2010), Planta, 231, 1425-1437.
[Huang 2011] Huang, F.C.; Schwab, W. Cloning and characterization of a 9-lipoxygenase gene induced by pathogen attack from Nicotiana benthamiana for biotechnological application (2011), BMC Biotechnol., 11, 30.
[Li 2012] Li, J.; Zhao, P.J.; Ma, C.L.; Zeng, Y. A chitosan induced 9-lipoxygenase in Adelostemma gracillimum seedlings (2012), Int. J. Mol. Sci., 13, 540-551.
[Nam 2012] Nam, K.H.; Yoshihara, T. Interactions among LOX metabolites regulate temperature-mediated flower bud formation in morning glory (Pharbitis nil) (2012), J. Plant Physiol., 169, 1815-1820.
[Hamberg 2011] Hamberg, M.; Olsson, U. Efficient and specific conversion of 9-lipoxygenase hydroperoxides in the beetroot. Formation of pinellic acid (2011), Lipids, 46, 873-878.
[Vicente 2012] Vicente, J.; Cascon, T.; Vicedo, B.; Garcia-Agustin, P.; Hamberg, M.; Castresana, C. Role of 9-lipoxygenase and alpha-dioxygenase oxylipin pathways as modulators of local and systemic defense (2012), Mol. Plant, 5, 914-928.
[Zheng 2010] Zheng, Y.; Brash, A.R. Dioxygenase activity of epidermal lipoxygenase-3 unveiled: typical and atypical features of its catalytic activity with natural and synthetic polyunsaturated fatty acids (2010), J. Biol. Chem., 285, 39866-39875.
[Roychowdhury 2016] Roychowdhury, M.; Li, X.; Qi, H.; Li, W.; Sun, J.; Huang, C.; Wu, D. Functional characterization of 9-/13-LOXs in rice and silencing their expressions to improve grain qualities (2016), BioMed Res. Int., 2016, 4275904 .
[Schiller 2015] Schiller, D.; Contreras, C.; Vogt, J.; Dunemann, F.; Defilippi, B.G.; Beaudry, R.; Schwab, W. A dual positional specific lipoxygenase functions in the generation of flavor compounds during climacteric ripening of apple (2015), Hortic. Res., 2, 15003-15015 .
[Rameshwari 2015] Rameshwari, R.; Madhu, S.; Prasad, V.; Chapadgaonkar, S. Computational analysis of tuberization protein linoleate 9S-lipoxygenase 3 from Solanum tuberosum (2015), Int. J. ChemTech Res., 8, 294-310 .
[Zhou 2014] Zhou, G.; Ren, N.; Qi, J.; Lu, J.; Xiang, C.; Ju, H.; Cheng, J.; Lou, Y. The 9-lipoxygenase Osr9-LOX1 interacts with the 13-lipoxygenase-mediated pathway to regulate resistance to chewing and piercing-sucking herbivores in rice (2014), Physiol. Plant., 152, 59-69 .
[Saeed 2017] Saeed, A.; Khan, S.U.; Mahesar, P.A.; Channar, P.A.; Shabir, G.; Iqbal, J. Substituted (E)-2-(2-benzylidenehydrazinyl)-4-methylthiazole-5-carboxylates as dual inhibitors of 15-lipoxygenase & carbonic anhydrase II synthesis, biochemical evaluation and docking studies (2017), Biochem. Biophys. Res. Commun., 482, 176-181 .
[Kim 2022] Kim, S.E.; Lee, J.; An, J.U.; Kim, T.H.; Oh, C.W.; Ko, Y.J.; Krishnan, M.; Choi, J.; Yoon, D.Y.; Kim, Y.; Oh, D.K. Regioselectivity of an arachidonate 9S-lipoxygenase from Sphingopyxis macrogoltabida that biosynthesizes 9S,15S- and 11S,17S-dihydroxy fatty acids from C20 and C22 polyunsaturated fatty acids (2022), Biochim. Biophys. Acta Mol. Cell Biol. Lipids, 1867, 159091 .
[Zerangnasrabad 2021] Zerangnasrabad, S.; Jabbari, A.; Khavari Moghadam, E.; Sadeghian, H.; Seyedi, S.M. Design, synthesis, and structure-activity relationship study of O-prenylated 3-acetylcoumarins as potent inhibitors of soybean 15-lipoxygenase (2021), Drug Dev. Res., 82, 826-834 .
[ElBordiny 2018] ElBordiny, H.S.; El-Miligy, M.M.; Kassab, S.E.; Daabees, H.; Mohamed Ali, W.A.; Abdelhamid Mohamed El-Hawash, S. Design, synthesis, biological evaluation and docking studies of new 3-(4,5-dihydro-1H-pyrazol/isoxazol-5-yl)-2-phenyl-1H-indole derivatives as potent antioxidants and 15-lipoxygenase inhibitors (2018), Eur. J. Med. Chem., 145, 594-605 .
[Upadhyay 2019] Upadhyay, R.K.; Handa, A.K.; Mattoo, A.K. Transcript abundance patterns of 9- and 13-lipoxygenase subfamily gene members in response to abiotic stresses (heat, cold, drought or salt) in tomato (Solanum lycopersicum L.) highlights member-specific dynamics relevant to each stress (2019), Genes (Basel), 10, 683 .
[Meng 2017] Meng, K.; Hou, Y.; Han, Y.; Ban, Q.; He, Y.; Suo, J.; Rao, J. Exploring the functions of 9-lipoxygenase (DkLOX3) in ultrastructural changes and hormonal stress response during persimmon fruit storage (2017), Int. J. Mol. Sci., 18, 589 .
[Wang 2019] Wang, J.; Hu, T.; Wang, W.; Hu, H.; Wei, Q.; Wei, X.; Bao, C. Bioinformatics analysis of the lipoxygenase gene family in radish (Raphanus sativus) and functional characterization in response to abiotic and biotic stresses (2019), Int. J. Mol. Sci., 20, 6095 .
[An 2019] An, J.U.; Lee, I.G.; Ko, Y.J.; Oh, D.K. Microbial synthesis of linoleate 9S-lipoxygenase derived plant C18 oxylipins from C18 polyunsaturated fatty acids (2019), J. Agric. Food Chem., 67, 3209-3219 .
[Battilani 2018] Battilani, P.; Lanubile, A.; Scala, V.; Reverberi, M.; Gregori, R.; Falavigna, C.; Dallasta, C.; Park, Y.S.; Bennett, J.; Borrego, E.J.; Kolomiets, M.V. Oxylipins from both pathogen and host antagonize jasmonic acid-mediated defence via the 9-lipoxygenase pathway in Fusarium verticillioides infection of maize (2018), Mol. Plant Pathol., 19, 2162-2176 .
[Deshpande 2017] Deshpande, A.B.; Chidley, H.G.; Oak, P.S.; Pujari, K.H.; Giri, A.P.; Gupta, V.S. Isolation and characterization of 9-lipoxygenase and epoxide hydrolase 2 genes Insight into lactone biosynthesis in mango fruit (Mangifera indica L.) (2017), Phytochemistry, 138, 65-75 .
[Tolley 2018] Tolley, J.; Nagashima, Y.; Gorman, Z.; Kolomiets, M.; Koiwa, H. Isoform-specific subcellular localization of Zea mays lipoxygenases and oxo-phytodienoate reductase 2 (2018), Plant Gene, 13, 36-41 .
[Woldemariam 2018] Woldemariam, M.; Ahern, K.; Jander, G.; Tzin, V. A role for 9-lipoxygenases in maize defense against insect herbivory (2018), Plant Signal. Behav., 13, e1422462 .